Nicotinate and nicotinamide metabolism in Komagataella phaffii GS115
Subsystem of OptFlux repository model iLC915, a genome-scale metabolic model of Komagataella phaffii GS115. It holds 25 reactions and 10 genes.

1. Nicotinamide amidohydrolase
   Nicotinamide_C6H6N2O + H2O_H2O <=> Nicotinate_C6H5NO2 + NH3_NH3  (mitochondria)
   Genes: PAS_chr3_0361

2. Nicotinate D-ribonucleotide:diphosphate phosphoribosyltransferase
   Nicotinate_C6H5NO2 + 5-Phospho-alpha-D-ribose 1-diphosphate_C5H13O14P3 => Diphosphate_P2H4O7 + Nicotinate D-ribonucleotide_C11H15NO9P  (mitochondria)

3. ATP:nicotinamide-nucleotide adenylyltransferase
   ATP_C10H16N5O13P3 + Nicotinate D-ribonucleotide_C11H15NO9P => Deamino-NAD+_C21H27N6O15P2 + Diphosphate_P2H4O7  (mitochondria)

4. Deamido-NAD+:L-glutamine amido-ligase (AMP-forming)
   L-Glutamine_C5H10N2O3 + Deamino-NAD+_C21H27N6O15P2 + ATP_C10H16N5O13P3 + H2O_H2O => L-Glutamate_C5H9NO4 + Diphosphate_P2H4O7 + AMP_C10H14N5O7P + NAD+_C21H28N7O14P2  (mitochondria)

5. NAD+ phosphohydrolase
   H2O_H2O + NAD+_C21H28N7O14P2 => Nicotinamide D-ribonucleotide_C11H15N2O8P + AMP_C10H14N5O7P  (mitochondria)

6. ATP:nicotinamide-nucleotide adenylyltransferase
   Nicotinamide D-ribonucleotide_C11H15N2O8P + ATP_C10H16N5O13P3 => Diphosphate_P2H4O7 + NAD+_C21H28N7O14P2  (mitochondria)

7. ATP:NAD+ 2'-phosphotransferase
   ATP_C10H16N5O13P3 + NAD+_C21H28N7O14P2 => ADP_C10H15N5O10P2 + NADP+_C21H29N7O17P3  (mitochondria)

8. ATP:NADH 2'-phosphotransferase
   ATP_C10H16N5O13P3 + NADH_C21H29N7O14P2 => ADP_C10H15N5O10P2 + NADPH_C21H30N7O17P3  (mitochondria)
   Genes: PAS_chr1-4_0124

9. L-aspartate:oxygen oxidoreductase
   Oxygen_O2 + L-Aspartate_C4H7NO4 => H2O2_H2O2 + Iminoaspartate_C4H5NO4  (cytoplasm)
   Genes: PAS_chr3_0406

10. glycerone phosphate:iminosuccinate alkyltransferase (cyclizing)
   Iminoaspartate_C4H5NO4 + Glycerone phosphate_C3H7O6P => Pyridine-2,3-dicarboxylate_C7H5NO4 + 2 H2O_H2O + Orthophosphate_H3PO4  (cytoplasm)

11. Nicotinate-nucleotide:pyrophosphate phosphoribosyltransferase
   Pyridine-2,3-dicarboxylate_C7H5NO4 + 5-Phospho-alpha-D-ribose 1-diphosphate_C5H13O14P3 => Diphosphate_P2H4O7 + CO2_CO2 + Nicotinate D-ribonucleotide_C11H15NO9P  (cytoplasm)
   Genes: PAS_chr3_0915

12. ATP:nicotinamide-nucleotide adenylyltransferase
   Nicotinate D-ribonucleotide_C11H15NO9P + ATP_C10H16N5O13P3 => Deamino-NAD+_C21H27N6O15P2 + Diphosphate_P2H4O7  (cytoplasm)
   Genes: PAS_chr1-4_0181

13. Deamido-NAD+:L-glutamine amido-ligase (AMP-forming)
   Deamino-NAD+_C21H27N6O15P2 + H2O_H2O + L-Glutamine_C5H10N2O3 + ATP_C10H16N5O13P3 => NAD+_C21H28N7O14P2 + Diphosphate_P2H4O7 + L-Glutamate_C5H9NO4 + AMP_C10H14N5O7P  (cytoplasm)
   Genes: PAS_chr4_0233

14. NAD+ glycohydrolase
   NAD+_C21H28N7O14P2 + H2O_H2O <=> ADP-ribose_C15H23N5O14P2 + Nicotinamide_C6H6N2O  (cytoplasm)

15. Nicotinamide amidohydrolase
   H2O_H2O + Nicotinamide_C6H6N2O <=> Nicotinate_C6H5NO2 + NH3_NH3  (cytoplasm)
   Genes: PAS_chr3_0361

16. Nicotinate D-ribonucleoside:orthophosphate ribosyltransferase
   Nicotinate D-ribonucleoside_C11H14NO6 + Orthophosphate_H3PO4 <=> Nicotinate_C6H5NO2 + alpha-D-Ribose 1-phosphate_C5H11O8P + H+_H  (cytoplasm)
   Genes: PAS_chr1-1_0132

17. Nicotinate D-ribonucleotide:diphosphate phosphoribosyltransferase
   Nicotinate_C6H5NO2 + 5-Phospho-alpha-D-ribose 1-diphosphate_C5H13O14P3 => Diphosphate_P2H4O7 + Nicotinate D-ribonucleotide_C11H15NO9P  (cytoplasm)
   Genes: PAS_chr2-1_0221

18. NAD+ phosphohydrolase
   NAD+_C21H28N7O14P2 + H2O_H2O => Nicotinamide D-ribonucleotide_C11H15N2O8P + AMP_C10H14N5O7P  (cytoplasm)
   Genes: PAS_chr1-1_0395

19. ATP:nicotinamide-nucleotide adenylyltransferase
   Nicotinamide D-ribonucleotide_C11H15N2O8P + ATP_C10H16N5O13P3 => NAD+_C21H28N7O14P2 + Diphosphate_P2H4O7  (cytoplasm)
   Genes: PAS_chr1-4_0181

20. ATP:NAD+ 2'-phosphotransferase
   NAD+_C21H28N7O14P2 + ATP_C10H16N5O13P3 => ADP_C10H15N5O10P2 + NADP+_C21H29N7O17P3  (cytoplasm)
   Genes: PAS_chr4_0912

21. NADP+ 2'-phosphohydrolase
   H2O_H2O + NADP+_C21H29N7O17P3 => NAD+_C21H28N7O14P2 + Orthophosphate_H3PO4  (cytoplasm)

22. Transferases
   Nicotinate D-ribonucleoside_C11H14NO6 + ATP_C10H16N5O13P3 => ADP_C10H15N5O10P2 + Nicotinate D-ribonucleotide_C11H15NO9P  (mitochondria)

23. Transferring phosphorus-containing groups
   Nicotinate D-ribonucleoside_C11H14NO6 + ATP_C10H16N5O13P3 => ADP_C10H15N5O10P2 + Nicotinate D-ribonucleotide_C11H15NO9P  (cytoplasm)
   Genes: PAS_chr4_0912

24. Transferring phosphorus-containing groups
   Nicotinate D-ribonucleoside_C11H14NO6 + ATP_C10H16N5O13P3 => ADP_C10H15N5O10P2 + Nicotinate D-ribonucleotide_C11H15NO9P  (mitochondria)

25. Transferases
   Nicotinate D-ribonucleoside_C11H14NO6 + ATP_C10H16N5O13P3 => ADP_C10H15N5O10P2 + Nicotinate D-ribonucleotide_C11H15NO9P  (cytoplasm)
   Genes: PAS_chr4_0912

Genes: PAS_chr3_0361, PAS_chr4_0233, PAS_chr1-4_0124, PAS_chr1-4_0181, PAS_chr1-1_0395, PAS_chr3_0406, PAS_chr3_0915, PAS_chr1-1_0132, PAS_chr2-1_0221, PAS_chr4_0912